RTN1 (Homo sapiens): relations recorded in Comparative Toxicogenomics Database
Gene-to-gene relations here were derived automatically, often by joining two papers through a shared chemical. They need not mean that one gene acts on the other.

RTN1 has its expression controlled by NOG [PMID 27188386]; PPARA [PMID 19710929].
RTN1 is affected by 2-methylcholine [PMID 21179406]; Aflatoxin B2 alpha [PMID 30157460]; Arsenic [PMID 25304211]; CGP 52608 [PMID 28238834]; S-(1,2-dichlorovinyl)-L-cysteine [PMID 35811015]; aflatoxin B1 [PMID 27153756]; all-trans-retinoic acid [PMID 21934132]; amphotericin B [PMID 28534445]; belinostat [PMID 26272509, 27188386]; benzo[a]pyrene [PMID 20064835, 20106945, 21632981, 22228805, 27901495]; bis(2-ethylhexyl) phthalate [PMID 31163220]; bisphenol A [PMID 26063408, 27685785, 34585602]; bisphenol F [PMID 31601247]; cyclosporin A [PMID 20106945, 27989131]; cytarabine [PMID 21198554]; dorsomorphin [PMID 27188386]; entinostat [PMID 26272509, 27188386]; ethyl methanesulfonate [PMID 23649840]; formaldehyde [PMID 23649840]; isotretinoin [PMID 20436886]; ivermectin [PMID 32959892]; lithium chloride [PMID 23527032]; methyl methanesulfonate [PMID 23649840]; methylmercury chloride [PMID 23103053, 28001369]; panobinostat [PMID 26272509, 27188386].
RTN1 is affected by paracetamol [PMID 22230336, 25458485]; perfluorononanoic acid [PMID 32588087]; phenylmercury acetate [PMID 26272509, 27188386]; pirinixic acid [PMID 19710929]; sodium arsenite [PMID 28589171]; succimer [PMID 26378955]; trichostatin A [PMID 24935251, 26272509, 27188386]; tunicamycin [PMID 22378314]; valproic acid [PMID 23179753, 24383497, 24935251, 25979313, 26272509, 27188386 and 2 more]; vorinostat [PMID 26272509, 27188386].
RTN1 is in a complex with RORA.